Data on one enzyme class from the literature (BRENDA)
Reaction: (indol-3-yl)acetate + NADH + H+ + O2 = (2-hydroxy-1H-indol-3-yl)acetate + NAD+ + H2O
Substrates and products in Pseudomonas putida: (indol-3-yl)acetate + NADH + H+ + O2 -> (2-hydroxyindol-3-yl)acetate + NAD+ + H2O [Scott 2013]; enzyme catalyzes the hydroxylation of position 3 of the indole ring to produce indoxyl, which in the presence of oxygen dimerizes to form indigo [Scott 2013]
Function in Pseudomonas putida: physiological function (strain 1290 is able to to use indole-3-acetic acid as a sole source of carbon, nitrogen, and energy. In root elongation assays, strain 1290 completely abolishes the inhibitory effect of exogenous indole-3-acetic acid on the elongation of radish roots) [Leveau 2005]; physiological function (enzyme catalyzes the first step in degradation of the plant hormone indole-3-acetate. Transformation of Pseudomonas putida KT2440, which cannot degrade IAA, with the Iac gene cluster confers the ability to grow on indole-3-acetate as a sole source of carbon and energy, but not the ability to chemotaxis towards indole-3-acetate) [Scott 2013]
Expression in Pseudomonas putida: up-regulated (with indole-3-acetate as the sole source of carbon and energy, the expression of IacA is more than 2 orders of magnitude greater than with glucose) [Scott 2013]
Application in Pseudomonas putida: agriculture (coinoculation of roots with strain 1290 and 1 mM of indole-3-acetic acid has a positive effect on root development. In coinoculation experiments on radish roots, strain 1290 is partially able to alleviate the inhibitory effect of bacteria that in culture overproduce indole-3-acetic acid) [Leveau 2005]
Substrates and products in Pseudomonas putida 1290: (indol-3-yl)acetate + NADH + H+ + O2 -> (2-hydroxyindol-3-yl)acetate + NAD+ + H2O [Scott 2013]; enzyme catalyzes the hydroxylation of position 3 of the indole ring to produce indoxyl, which in the presence of oxygen dimerizes to form indigo [Scott 2013]

Enzyme: EC 1.14.13.235: indole-3-acetate monooxygenase.
Class: Oxidoreductases > Acting on paired donors, with incorporation or reduction of molecular oxygen > With NADH or NADPH as one donor, and incorporation of one atom of oxygen into the other donor
Synonyms: iacA
MetaCyc pathways: indole-3-acetate degradation I; indole-3-acetate degradation II
Protein in Pseudomonas putida: iacA (B0FXI0) [Leveau 2005, Scott 2013]
Protein in Pseudomonas putida 1290: iacA (B0FXI0) [Leveau 2005, Scott 2013]

References:
[Leveau 2005] Leveau, J.H.; Lindow, S.E. Utilization of the plant hormone indole-3-acetic acid for growth by Pseudomonas putida strain 1290 (2005), Appl. Environ. Microbiol., 71, 2365-2371.
[Scott 2013] Scott, J.C.; Greenhut, I.V.; Leveau, J.H. Functional characterization of the bacterial iac genes for degradation of the plant hormone indole-3-acetic acid (2013), J. Chem. Ecol., 39, 942-951.